Physiome JSim model: Gao1998_ARD_0

MODEL NUMBER: 0143 MODEL NAME: Gao1998_ARD SHORT DESCRIPTION: The autoregulatory device (ARD) developed by Gao et al. is reproduced here to simulate the autoregulation of cerebral blood flow in the 300 to 50 micron diameter vessels.
****************************************************************************** G A O A U T O R E G U L A T O R Y D E V I C E M O D E L ****************************************************************************** FIGURE: The representative segment model looks like this:
------------- -------------- ------------- ------------- -------------- ------------- ------------- -------------- ------------- -------------- ------------- -------------- ------------- ------------- -------------- ------------- -------------- ------------- -------------- ------------- | -------------- ------------- | | ------------- | | -------------- ------------- | | ------------- | | -------------- ------------- | | ------------- | | | | | | | | | | | | | | A | B | C | D | | | | | |
NA = 1 NB = 3 NC = 8 ND = 216 LA = 20mm LB = 8mm LC = 4mm LD = 1.2mm DA = 300um NB = 200um DC = 150um DD = 50um MRA = 1 MRB = 0.89 MRC = 1 MRD = 1
where MR is the Murray's law ratio, Nx*Rx^3 / NA*RA^3.
DETAILED DESCRIPTION: This model represents the autoregulation of blood flow through a portion of the cerebral microvasculature as developed by Gao et al. (Am J Physiol 274:H1023-H1031, 1998). The microvasculature is described by a representative segment model where each of the four vascular regions are described by a specified number of identical vessel segments. In the first region with a control diameter of 300 microns there is a single segment. In the second region with a control diameter of 200 microns there are 3 segments. The third region with a control diameter of 150 microns has 8 segments while the final region with a control diameter of 50 microns has 216 segments.
The number of segments in each region is determined in such a manner that Ni*Di^3 is relatively constant throughout the network. This is based on Murray's cost analysis of network branching morphology (PNAS 12:207-214, 1926). The vessel segments in each region are then allowed to vary as a function of the systemic mean arterial pressure (MAP) according to empirical fits to the in vivo data of Kontos et al. (Am J Physiol 234: H371-H383, 1978).
It should be noted that the empirical expression used to fit the Kontos et al. data, Equation 3, is incorrect in the published paper. It should be
_ _ _ 2 _ 2 | -a1*P || -0.5((P-a3)/a4) | -0.5((P-a6)/a7) d = a0| 1-e || 1-a2*e | + a5*e |_ _||_ _|
The parameters from Table 3 in the paper reproduce the diameter versus pressure curves shown in Figure 5 with the equation quoted above.
SHORTCOMINGS/GENERAL COMMENTS: - Specific inadequacies or next level steps
KEY WORDS: Autoregulation, Cardiovascular System, Cerbral Blood Flow, Vascular Resistance, Microvasculature, Regulatory Response, Publication, PMID9530217
REFERENCES: Gao E, Young WL, Pile-Spellman J, Ornstein E and Ma Q. Mathematical considerations for modeling cerebral blood flow autoregulation to systemic arterial pressure. American Journal of Physiology, Heart and Circulatory Physiology 274:H1023-H1031, 1998.
Kontos HA, Wei EP, Navari RM, Levasseur JE, Rosenblum WI and Patterson JL. Responses of cerebral arteries and arterioles to acute hypotension and hypertension. American Journal of Physiology, Heart and Circulatory Physiology 234:H371-H383, 1978.
Murray CD; The physiological principle of minimum work. I. The vascular system and cost of blood volume. Proceedings of the National Academy of Sciences of the United States of America 12:207-214, 1926.
REVISION HISTORY: Original Author : BCarlson Date: 30/aug/07 Revised by: BEJ Date:06jul11 : Update comment format


Rules and equations
- Q = time / (RA + RB + RC + RD)
- deff = (mu * (LA + LB + LC + LD) / (RA + RB + RC + RD) * 40.7437)^0.25 * 52.3328
- RA = mu * LA / (NA * dA^4) * 305602620
- RB = mu * LB / (NB * dB^4) * 305602620
- RC = mu * LC / (NC * dC^4) * 305602620
- RD = mu * LD / (ND * dD^4) * 305602620
- dA = a0A * (1 - exp(a1A * time * (-1))) * (1 - a2A * exp(ucf * ((time - a3A) / a4A)^2)) + a5A * exp(ucf * ((time - a6A) / a7A)^2)
- dB = a0B * (1 - exp(a1B * time * (-1))) * (1 - a2B * exp(ucf * ((time - a3B) / a4B)^2)) + a5B * exp(ucf * ((time - a6B) / a7B)^2)
- dC = a0C * (1 - exp(a1C * time * (-1))) * (1 - a2C * exp(ucf * ((time - a3C) / a4C)^2)) + a5C * exp(ucf * ((time - a6C) / a7C)^2)
- dD = a0D * (1 - exp(a1D * time * (-1))) * (1 - a2D * exp(ucf * ((time - a3D) / a4D)^2)) + a5D * exp(ucf * ((time - a6D) / a7D)^2)

Parameters
a1D = 0.0543 1/mmHg; ucf = -0.5 1/mmHg^2; a1C = 0.0432 1/mmHg; a4D = 314.3; a1B = 0.0357 1/mmHg; a4C = 217.9; a1A = 0.0188 1/mmHg; a7D = 14.75; a4B = 224.3; a7C = 14.16; a4A = 118.9; a7B = 12.07
a7A = 21.04; mu = 3.5 cP; a0D = 319.4 um; a0C = 523.9 um; a3D = 137.8 mmHg; a0B = 956.9 um; a0A = 745.6 um; a3C = 151.6 mmHg; a6D = 35.62 mmHg; a3B = 164 mmHg; a6C = 34 mmHg; a3A = 179.4 mmHg
a6B = 30.73 mmHg; a6A = 49.8 mmHg; LD = 1.2 mm; LC = 4 mm; LB = 8 mm; LA = 20 mm; Pv = 0 mmHg; a2D = 0.845; a2C = 0.717; a5D = 33.07 um; a2B = 0.804; a5C = 74.24 um
a2A = 0.619; a5B = 65.4 um; a5A = 19.16 um; ND = 216; NC = 8; NB = 3; NA = 1